Reaction catalysed:
- [phosphatase 2A protein]-C-terminal L-leucine methyl ester + H2O = [phosphatase 2A protein]-C-terminal L-leucine + methanol + H(+)
Rhea reactions: [phosphatase 2A protein]-C-terminal L-leucine methyl ester + H2O = [phosphatase 2A protein]-C-terminal L-leucine + methanol + H(+) (RHEA:48548)

Swiss-Prot proteins (22 in 22 organisms):
- Aspergillus fumigatus (strain ATCC MYA-4609 / CBS 101355 / FGSC A1100 / Af293) (Neosartorya fumigata): ppe1 (Q4WKB2)
- Aspergillus nidulans (strain FGSC A4 / ATCC 38163 / CBS 112.46 / NRRL 194 / M139) (Emericella nidulans): ppe1 (Q5BGN7)
- Aspergillus oryzae (strain ATCC 42149 / RIB 40) (Yellow koji mold): ppe1 (Q2URJ0)
- Bos taurus (Bovine): PPME1 (Q58DN4)
- Caenorhabditis elegans: B0464.9 (Q9BIB3)
- Candida albicans (strain SC5314 / ATCC MYA-2876) (Yeast): PPE1 (Q5ALW7)
- Candida glabrata (strain ATCC 2001 / BCRC 20586 / JCM 3761 / NBRC 0622 / NRRL Y-65 / CBS 138) (Yeast) (Nakaseomyces glabratus): PPE1 (Q6FNL6)
- Cryptococcus deneoformans (strain B-3501A) (Cryptococcus neoformans var. neoformans serotype D): PPE1 (P0CO63)
- Cryptococcus deneoformans (strain JEC21 / ATCC MYA-565) (Cryptococcus neoformans var. neoformans serotype D): PPE1 (P0CO62)
- Debaryomyces hansenii (strain ATCC 36239 / CBS 767 / BCRC 21394 / JCM 1990 / NBRC 0083 / IGC 2968) (Yeast) (Torulaspora hansenii): PPE1 (Q6BZG3)
- Dictyostelium discoideum (Social amoeba): ppme1 (Q54TN3)
- Eremothecium gossypii (strain ATCC 10895 / CBS 109.51 / FGSC 9923 / NRRL Y-1056) (Yeast) (Ashbya gossypii): PPE1 (Q74Z47)
- Gibberella zeae (strain ATCC MYA-4620 / CBS 123657 / FGSC 9075 / NRRL 31084 / PH-1) (Wheat head blight fungus) (Fusarium graminearum): PPE1 (Q4IQC1)
- Homo sapiens (Human): PPME1 (Q9Y570)
- Kluyveromyces lactis (strain ATCC 8585 / CBS 2359 / DSM 70799 / NBRC 1267 / NRRL Y-1140 / WM37) (Yeast) (Candida sphaerica): PPE1 (Q6CQZ5)
- Mus musculus (Mouse): Ppme1 (Q8BVQ5)
- Neurospora crassa (strain ATCC 24698 / 74-OR23-1A / CBS 708.71 / DSM 1257 / FGSC 987): pme-1 (Q7SGG8)
- Pongo abelii (Sumatran orangutan) (Pongo pygmaeus abelii): PPME1 (Q5R4F9)
- Rattus norvegicus (Rat): Ppme1 (Q4FZT2)
- Saccharomyces cerevisiae (strain ATCC 204508 / S288c) (Baker's yeast): PPE1 (P38796)
- Schizosaccharomyces pombe (strain 972 / ATCC 24843) (Fission yeast): ppe1 (Q9P7D2)
- Yarrowia lipolytica (strain CLIB 122 / E 150) (Yeast) (Candida lipolytica): PPE1 (Q6CGE1)

This is EC 3.1.1.89, protein phosphatase methylesterase-1.
Class: Hydrolases (EC 3.-.-.-) > Acting on ester bonds (EC 3.1.-.-) > Carboxylic ester hydrolases (EC 3.1.1.-)
Comments:
- A key regulator of protein phosphatase 2A.
- The methyl ester is formed by EC 2.1.1.233.
- Occurs mainly in the nucleus.
